Pathway figure: TRIMs in cytokine signaling
Paper: The TRIMendous Role of TRIMs in Virus–Host Interactions. Sarah van Tol, et al. Vaccines (Basel). 2017 Sep;5(3):23. PMC5620554, Figure 2
Candidate Homo sapiens genes, from OCR of the figure and alias matching: JAK2, JAK1, MYD88, IRAK1, TRADD, TRAF2, TRIM6, UBE2K, TRIM8, STAT1, STAT2, STAT3, TRIM38, TRIM27, PIAS3, TRIM24, TRIM28, TYK2, TAB2, TAB3

Caption: TRIMs in cytokine signaling. Downstream of the initial pathogen recognition and induction of pro-inflammatory cytokines, TRIMs can regulate their cytokine signaling pathways through interactions with cytokine receptor adaptors (TAB2/3) and enzymatic proteins (IKKα, IKKβ and IKKε) within the signaling complexes, the activity and stability of pathway negative regulators (Protein Inhibitor of Activated STAT 3 (PIAS3), suppressor of cytokine signaling (SOCS), and influence the transcription of various cytokine-effector genes (NF-κB-induced pro-inflammatory cytokines, signal transducer and activator of transcription (STAT)-induced genes, interferon stimulated genes (ISGs)) or cytokine signaling regulators (tumor necrosis factor (TNF) receptors (TNFR1/2, and STAT-induced genes)).
